Organism: Homo sapiens

Steps (the source gives no order; links and order are inferred where one step's product is used by another):

1.
Equation: FOXA2 -> FOXA2 {O-phospho-L-threonine at 156}
Compartment: nucleus
Enzyme or catalyst: Akt1 {active, O-phospho-L-threonine at 308, O-phospho-L-serine at 473}
References, PMID: 14500912
Next: step 2

2. Transport with reaction
Equation: FOXA2 {O-phospho-L-threonine at 156} [nucleus] -> FOXA2 {inactive, O-phospho-L-threonine at 156} [cytoplasm]
References, PMID: 15616563, 14500912

3. Gene expression
Product: HNF4 (HNF4A)
Compartment: nucleus
Positive regulators: the process response to starvation | FOXA2
References, PMID: 15616563
Next: step 4, step 5, step 6

4. Gene expression
Product: APOA1
Positive regulators: HNF4 (HNF4A) [nucleus] | FOXA2 [nucleus]
References, PMID: 8662915

5. Gene expression
Product: TTR
Positive regulators: HNF4 (HNF4A) [nucleus] | FOXA1-2 [nucleus] | CEBP [nucleus]
Where:
  FOXA1-2 = any of FOXA1, FOXA2 (FOXA3)
  CEBP = any of CEBPB, CEBPA, CEBPD
References, PMID: 7565696, 15959514, 2786140

6. Gene expression
Product: Prothrombin (F2)
Positive regulators: FOXA2 [nucleus] | SP1/3 [nucleus] | HNF4 (HNF4A) [nucleus]
References, PMID: 12911579

7. Gene expression
Product: TAT
Positive regulators: the process response to starvation | GR (NR3C1) | FOXA2-3 [nucleus]
Where:
  FOXA2-3 = any of FOXA2, FOXA3
References, PMID: 9632808, 16098831

8. Gene expression
Product: MCAD (ACADM)
Positive regulators: the process response to starvation | FOXA2 [nucleus]
References, PMID: 15616563

9. Gene expression
Product: ALAS (ALAS1)
Positive regulators: Neurofibromin (NF1) | FOXA2 [nucleus]
Inhibitors (-): insulin
References, PMID: 15123725

10. Gene expression
Product: LPL
Positive regulators: FOXA2 [nucleus]
References, PMID: 12865419

11. Gene expression
Product: G6PC (G6PC1)
Positive regulators: CREB1 [nucleus] | FOXA3 [nucleus] | HNF1A (dimer) [nucleus] | CEBP [nucleus]
Where:
  HNF1A (dimer) = complex of 2 HNF1A
References, PMID: 9369482

12. Gene expression
Product: GLUT2 (SLC2A2)
Positive regulators: HNF1A (dimer) [nucleus] | FOXA2 [nucleus]
References, PMID: 10748140

13. Gene expression
Product: TTF1 (NKX2-1)
Positive regulators: FOXA2 [nucleus]
Inhibitors (-): FOXF1 [nucleus]
References, PMID: 8668179

14. Gene expression
Product: PCK1
Positive regulators: the process response to starvation | CREB1 [nucleus] | FOXA2-3 [nucleus]
References, PMID: 15616563, 7565696, 9632808, 8813720, 16098831

15. Gene expression
Product: SUR1 (ABCC8)
Positive regulators: FOXA2 [nucleus]
References, PMID: 15314688

16. Gene expression
Product: VLCAD (ACADVL)
Positive regulators: the process response to starvation | FOXA2 [nucleus]
References, PMID: 15616563

17. Gene expression
Product: HMGCS (HMGCS1)
Positive regulators: the process response to starvation | FOXA2 [nucleus]
References, PMID: 15616563

18. Gene expression
Product: IGFBP1
Positive regulators: the process response to starvation | GR (NR3C1) | FOXA2 [nucleus]
Inhibitors (-): insulin
References, PMID: 7524494, 16098831

19. Gene expression
Product: UCP2
Positive regulators: the process response to starvation | FOXA2 [nucleus]
References, PMID: 15616563, 12865419

20. Gene expression
Product: BDH1
Positive regulators: the process response to starvation | FOXA2 [nucleus]
References, PMID: 15616563

21. Gene expression
Product: CPT1
Positive regulators: the process response to starvation | FOXA2 [nucleus]
Where:
  CPT1 = any of CPT1B, CPT1C, CTP1A (CPT1A)
References, PMID: 15616563

22. Gene expression
Product: PKLR
Positive regulators: the process response to starvation | FOXA2 [nucleus]
References, PMID: 15616563

23. Gene expression
Product: TTF1 (NKX2-1)
Positive regulators: FOXA2 [nucleus]
Inhibitors (-): FOXA1 [nucleus]
References, PMID: 8668179

24. Gene expression
Product: PREF1 (DLK1)
Positive regulators: FOXA2 [nucleus]
References, PMID: 12865419

25. Gene expression
Product: TfR (TFRC)
Positive regulators: FOXA2-3 [nucleus]
References, PMID: 7565696, 9632808

26. Gene expression
Product: PDX1
Positive regulators: SP1 [nucleus] | HNF1A (dimer) [nucleus] | FOXA2 [nucleus]
References, PMID: 12145169, 11278466

27. Gene expression
Product: ALDOB
Positive regulators: FOXA2 [nucleus] | HNF1 [nucleus]
Where:
  HNF1 = any of HNF1A (dimer), HNF1A/HNF1B, HNF1B (dimer)
References, PMID: 7565696

28. Gene expression
Product: HADHSC
Positive regulators: FOXA2 [nucleus]
References, PMID: 15314688

29. Gene expression
Product: ALB
Positive regulators: the process chromatin remodeling | FOXA1-2 [nucleus]
References, PMID: 7565696, 15959514

30. Gene expression
Product: KIR6.2 (KCNJ11)
Positive regulators: FOXA2 [nucleus]
References, PMID: 15314688

31. Gene expression
Product: AFP
Positive regulators: the process chromatin remodeling | FOXA1-2 [nucleus]
References, PMID: 15959514, 10455192

32. Gene expression
Product: GCK
Positive regulators: the process response to starvation | FOXA2 [nucleus]
References, PMID: 15616563

Participating genes (45): ABCC8, ACADM, ACADVL, AFP, AKT1, ALAS1, ALB, ALDOB, APOA1, BDH1, CEBPA, CEBPB, CEBPD, CPT1A, CPT1B, CPT1C, CREB1, DLK1, F2, FOXA1, FOXA2, FOXA3, FOXF1, G6PC1, GCK, HADH, HMGCS1, HNF1A, HNF4A, IGFBP1, INS, KCNJ11, LPL, NF1, NKX2-1, NR3C1, PCK1, PDX1, PKLR, SLC2A2, SP1, TAT, TFRC, TTR, UCP2

Pathway: FOXA2 and FOXA3 transcription factor networks
NCI-Nature Pathway Interaction Database hnf3bpathway